Vps53 (MGI:MGI:1915549)
GO-CAM causal activity model. Organism: Mus musculus.

Annotated activities:
- Vps53 acts causally upstream of or within lysosomal transport [sequence orthology: PMID 25799061]
Other statements:
- Vps53 (located in membrane) [sequence orthology: PMID 25799061]
- Vps53 (located in recycling endosome) [sequence orthology: PMID 25799061]
- Vps53 (located in trans-Golgi network) [sequence orthology: PMID 25799061]
- Vps53 (part of EARP complex) [sequence orthology: PMID 25799061]
- Vps53 (part of GARP complex) [sequence orthology: GO_REF:0000008]
- Vps53 (part of GARP complex) [sequence orthology: PMID 25799061]